L-tryptophan biosynthesis in Rhodobacter capsulatus (strain ATCC BAA-309 / NBRC 16581 / SB1003)

Class: Amino-acid biosynthesis

Sub-pathway: L-tryptophan from chorismate
Step 4 of 5: Indole-3-glycerol phosphate synthase, gene trpC (RCAP_rcc02359), UniProt Q02584, EC 4.1.1.48
  1-(2-carboxyphenylamino)-1-deoxy-D-ribulose 5-phosphate + H(+) = (1S,2R)-1-C-(indol-3-yl)glycerol 3-phosphate + CO2 + H2O [RHEA:23476]
